Reaction: 6G,6-kestotetraose (MNXM15009) [side 1] = 6G,6-kestotetraose (MNXM15009) [side 2]
Mass and charge balanced. Transport between compartments.

The same reaction in each source database:
- ModelSEED: 6G,6-kestotetraose [outside] = 6G,6-kestotetraose [inside]

Names: RXN0-1683.ce.maizeexp.CPD-2281_CPD-2281

Source identifiers: ModelSEED rxn28579
MetaNetX MNXR178379
